Compound: Deoxyribose
KEGG compound C01801
Also called: 2-Deoxy-D-erythro-pentose; Thyminose; 2-Deoxy-D-ribose

[Properties]
* Formula: C5H10O4
* Exact mass: 134.0579
* Mol weight: 134.13

[Reactions]
* 2-Deoxy-D-ribose 5-phosphate + ADP <=> Deoxyribose + ATP (R02750, EC 2.7.1.15, 2.7.1.229)

[Pathways]
* Pentose phosphate pathway (map00030)
* Metabolic pathways (map01100)

[Classification]
* Compounds with biological roles > Carbohydrates > Monosaccharides > Deoxy sugars

[Cross-references]
* CAS: 533-67-5
* PubChem: 4927
* ChEBI: 28816
* KNApSAcK: C00001115
* PDB-CCD: 2DR[PDBj]
* J-GLOBAL: J6.332K
